# Glycine regulon

Organism: Ralstonia metallidurans CH34
Source: RegPrecise 3
Regulator type: RNA regulatory element
Size: 5 genes in 2 operons
Method: comparative genomics reconstruction; positions are relative to the first gene's start codon

Regulated operons:
- dadA. Element: CGCGTGTATCGGGAG... at -272 (score 48.6); CATTGAACTCTGAAG... at -175 (score 42.1). Genes: dadA (Rmet_5580): D-amino acid dehydrogenase small subunit (EC 1.4.99.1).
- gcvT-gcvH-gcvP-sdaA. Element: GCATCCGGCCGGGAG... at -335 (score 48.7); TGCCGCACTCTGGAG... at -226 (score 44.2). Genes: gcvT (Rmet_3480): Aminomethyltransferase (glycine cleavage system T protein) (EC 2.1.2.10); gcvH (Rmet_3481): Glycine cleavage system H protein; gcvP (Rmet_3482): Glycine dehydrogenase [decarboxylating] (glycine cleavage system P protein) (EC 1.4.4.2); sdaA (Rmet_3483): L-serine dehydratase (EC 4.3.1.17).

Biological process: Glycine metabolism
Effector: Glycine
Regulator family: RF00504
Regulog: Glycine - Ralstonia
